Category: Airway epithelial cells
Organism: Homo sapiens
Source: UniProt tissue, tissue

Members (32):
1. ADCY10, AK7, ALOX15, ATP12A, CFAP107, CFAP126, CFAP141, CFAP161, CFAP210, CFAP53, CFAP77, CFAP95, CIMIP1, CIMIP2B, CIMIP2C, DNAH17, DNAH5, DNAH8, DNALI1, EFHB, EFHC2, ENKUR, GGT7, NME7, NOX4, PIERCE1, PIERCE2, RIBC2, SPAG8, TEKT1, TEKT3, TEKT4